MNXR165878: reaction in the MetaNetX namespace

Reaction: S-sulfanyl-L-cysteinyl-[cysteine desulfurase] (MNXM1090430) + L-alanine (MNXM1105732) = L-cysteinyl-[cysteine desulfurase] (MNXM1090431) + L-cysteine (MNXM738068)
Not balanced or not checked.

The same reaction in each source database:
- Rhea 17457: L-cysteinyl-[cysteine desulfurase] + L-cysteine = S-sulfanyl-L-cysteinyl-[cysteine desulfurase] + L-alanine
